RHEA:65480: 2-methylbutanoyl-CoA + hexan-1-ol = hexyl 2-methylbutanoate + CoA

Left side:
- 2-methylbutanoyl-CoA [2-methylbutanoyl-CoA(4−)]: CHEBI:57336; formula C26H40N7O17P3S, charge -4; SMILES CCC(C)C(=O)SCCNC(=O)CCNC(=O)[C@H](O)C(C)(C)COP(=O)([O-])OP(=O)([O-])OC[C@H]1O[C@@H](n2cnc3c(N)ncnc32)[C@H](O)[C@@H]1OP(=O)([O-])[O-]
- hexan-1-ol: CHEBI:87393; formula C6H14O, charge 0; SMILES CCCCCCO
Right side:
- hexyl 2-methylbutanoate: CHEBI:156491; formula C11H22O2, charge 0; SMILES CCCCCCOC(=O)C(C)CC
- CoA [coenzyme A(4−)]: CHEBI:57287; formula C21H32N7O16P3S, charge -4; SMILES CC(C)(COP(=O)([O-])OP(=O)([O-])OC[C@H]1O[C@@H](n2cnc3c(N)ncnc32)[C@H](O)[C@@H]1OP(=O)([O-])[O-])[C@@H](O)C(=O)NCCC(=O)NCCS
Reaction SMILES (left to right): CCC(C)C(=O)SCCNC(=O)CCNC(=O)[C@H](O)C(C)(C)COP(=O)([O-])OP(=O)([O-])OC[C@H]1O[C@@H](N2C=NC3=C2N=CN=C3N)[C@H](O)[C@@H]1OP(=O)([O-])[O-].CCCCCCO>>CCCCCCOC(=O)C(C)CC.CC(C)(COP(=O)([O-])OP(=O)([O-])OC[C@H]1O[C@@H](N2C=NC3=C2N=CN=C3N)[C@H](O)[C@@H]1OP(=O)([O-])[O-])[C@@H](O)C(=O)NCCC(=O)NCCS
Status: approved, chemically balanced.

Literature: PMID:19691320
